Relations of Homo sapiens HEY1 in Comparative Toxicogenomics Database, through Pathway Commons
Pathway Commons computed the links between genes from records about chemicals. Many just mean that two genes share a chemical or a treatment in the cited papers.

HEY1 has its expression controlled by ITCH [PMID 35385713]; JAG1 [PMID 35385713]; NOG [PMID 27188386]; NR1I2 [PMID 21127053]; PIK3CA; ZNF671.
HEY1 is affected by 17beta-estradiol [PMID 19619570]; 17beta-hydroxy-5alpha-androstan-3-one [PMID 29581250]; 2,3,7,8-tetrachlorodibenzodioxine [PMID 16443690, 19619570, 20106945, 21632981, 26238291, 32109520 and 1 more]; 2-methylcholine [PMID 21179406]; Aroclor 1254 [PMID 16934159]; Arsenic Trioxide [PMID 24685274, 26046465]; BKM120 [PMID 36139627]; CGP 52608 [PMID 28238834]; Copper [PMID 20971185]; Nicotine [PMID 23825647]; S-(1,2-dichlorovinyl)-L-cysteine [PMID 35811015]; aflatoxin B1 [PMID 22100608]; all-trans-retinoic acid [PMID 21934132, 22906706]; atrazine [PMID 22378314, 29505797]; azathioprine [PMID 22623647]; baicalein [PMID 19160421]; baicalin [PMID 19160421]; benzo[a]pyrene [PMID 26238291, 32234424]; bis(2-ethylhexyl) phthalate [PMID 26472102, 28412506]; bisphenol A [PMID 29275510, 29438945]; bisphenol F [PMID 30951980, 33476716]; butanal [PMID 26079696]; butyric acid [PMID 33770205]; cisplatin [PMID 19561079, 27392435]; copper(II) oxide [PMID 22077320].
HEY1 is affected by copper(II) sulfate [PMID 19020976, 19549813]; crocidolite asbestos [PMID 25351596]; cyclosporin A [PMID 20106945, 25562108, 27989131]; cytarabine [PMID 33770205]; diallyl trisulfide [PMID 23430952]; dorsomorphin [PMID 27188386]; doxorubicin [PMID 29803840]; entinostat [PMID 26272509, 27188386]; formaldehyde [PMID 17938736]; leflunomide [PMID 28988120]; lipopolysaccharide [PMID 35385713, 35811015]; loliolide [PMID 31601058]; methylisothiazolinone [PMID 31629900]; niclosamide [PMID 27542212]; ouabain [PMID 28795476]; oxaliplatin [PMID 17762391]; polychlorobiphenyl [PMID 21334430]; propanal [PMID 26079696]; pyrvinium [PMID 27542212]; quinolin-8-ol [PMID 21632981]; rifampicin [PMID 21127053]; rotenone [PMID 29955902]; silicon dioxide [PMID 22300531, 23806026, 25351596, 25895662]; sodium arsenite [PMID 28595984, 34032870]; sodium dodecyl sulfate [PMID 31734321].
HEY1 is affected by sotorasib [PMID 36139627]; sunitinib [PMID 31533062]; tacedinaline [PMID 33770205]; temozolomide [PMID 31758290]; thapsigargin [PMID 22378314, 33770205]; trametinib [PMID 36139627]; trichostatin A [PMID 24935251]; tungsten molecular entity [PMID 28666766]; tunicamycin [PMID 22378314, 33770205]; urethane [PMID 28818685]; valproic acid [PMID 15901671, 19136453, 23179753, 24383497, 25979313, 29154799 and 1 more]; vorinostat [PMID 33770205].
HEY1 is in a complex with RORA.